EC 5.5.1.13: ent-copalyl diphosphate synthase (BRENDA) (part 1 of 2)
Reaction: geranylgeranyl diphosphate = ent-copalyl diphosphate
Class: Isomerases > Intramolecular lyases > Intramolecular lyases (only sub-subclass identified to date)
Synonyms: copalyl diphosphate synthase/ent-kaurene synthase, copalyl synthase/kaurene synthase, CPS, CPS/KS, CPS1, CPS2, CPS2/Cyc2, CPS3, ent-copalyl/ent-kaurene synthase, ent-copylyl diphosphate synthase/ent-kaurene synthase, ent-CPS, ent-kaurene synthase A, ent-kaurene synthetase A, GfCPS/KS, OsCPS1, OsCPS1ent, OsCPS2ent, OsCyc2
BRENDA pathways: diterpene phytoalexins precursors biosynthesis
KEGG pathways: Biosynthesis of secondary metabolites; Diterpenoid biosynthesis
MetaCyc pathways: abietic acid biosynthesis; carnosate bioynthesis; dehydroabietic acid biosynthesis; diterpene phytoalexins precursors biosynthesis; dolabralexins biosynthesis; ent-kaurene biosynthesis I; isopimaric acid biosynthesis; kauralexin biosynthesis; levopimaric acid biosynthesis; neoabietic acid biosynthesis; palustric acid biosynthesis; platensimycin biosynthesis

Protein:
- Fusarium fujikuroi, Zea mays, Streptomyces sp., Streptomyces sp. KO-3988, Oryza sativa, Triticum aestivum, Physcomitrium patens, Abies grandis, Picea abies, Picea glauca, Picea sitchensis [Otsuka 2004, Harris 2005, Ikeda 2007, Hayashi 2008, Toyomasu 2009, Anterola 2009, Chen 2011]
- 152 TPS genes; Vitis vinifera [Chen 2011]
- 18 TPS genes; Selaginella moellendorffii [Chen 2011]
- 40 TPS genes; Arabidopsis thaliana [Chen 2011]
- 48 TPS genes; Sorghum bicolor [Chen 2011]
- 57 TPS genes; Oryza sativa [Chen 2011]
- 68 TPS genes; Populus trichocarpa [Chen 2011]
- bifunctional copalyl diphosphate synthase/ent-kaurene synthase; Physcomitrium patens [Hayashi 2006]
- bifunctional ent-copalyl diphosphate synthase EC 5.5.1.13, and ent-kaurene synthase, EC 4.2.3.19; Physcomitrium patens [Kawaide 2011]
- bifunctional ent-copalyl diphosphate synthase EC 5.5.1.13, and ent-kaurene synthase, EC 4.2.3.19; gene TPS; Liochlaena subulata [Kawaide 2011]
- hybrid white spruce; Picea engelmannii x Picea glauca [Chen 2011]
- pea, Torsdag cultivar; Pisum sativum [Aach 1995, Aach 1997, Ait-Ali 1997]
- pumpkin; Cucurbita maxima [Aach 1995, Saito 1996, Kawaide 2000]
- single TPS gene; Physcomitrium patens [Chen 2011]
- strain USDA110; Bradyrhizobium japonicum, Bradyrhizobium japonicum USDA 110 [Morrone 2009]
- sunflower; Helianthus annuus [Shen-Miller 1985]
- wheat, Jubilar cultivar; Triticum aestivum [Aach 1995, Aach 1997]
- wild cucumber; Marah macrocarpa [Duncan 1981, Shen-Miller 1985]
- CPS (D2X8G0) (white spruce); Picea glauca [Hayashi 2010]
- CPS (D2X8G2) (Sitka spruce); Picea sitchensis [Hayashi 2010]
- cps (Q9UVY5) (from strain IFO30336 mycelia); Fusarium fujikuroi [Toyomasu 2000]
- cps/ks (B5DBY7); Sphaceloma manihoticola, Sphaceloma manihoticola Lu949 [Boemke 2008]
- CPS2 (Q5MQ85) (OsCPS1ent; CPS2 (Q5MQ85): OsCPS2ent); Oryza sativa [Prisic 2004]
- CPS2 (Q6Z5I0); Oryza sativa [Otomo 2004]
- GA1 (Q38802); Arabidopsis thaliana [Koeksal 2014]
- LsCPS1 (Q9FXV9) (cultivar Grand Rapids); Lactuca sativa [Sawada 2008]
- O13284 (from mycelia); Phaeosphaeria sp. [Kawaide 1997, Kawaide 2000]

Reaction and mechanism:
- geranylgeranyl diphosphate = ent-copalyl diphosphate (reaction mechanism); Arabidopsis thaliana [Chen 2011]
- geranylgeranyl diphosphate = ent-copalyl diphosphate (the hydrophobicity and size of the side chain residue at the bifunctional CPS/KS amino acid 710 is responsible for quenching the ent-kauranyl cation by the addition of a water molecule. The determination of the final products of CPS/KSs in bryophytes depends on the sequence and structure of the C-terminal regions of CPS/KSs. Thus, the type A cyclization reaction of both PpCPS/KS and JsCPS /KS occurs near the C-terminal region of the polypeptides); Physcomitrium patens, Liochlaena subulata [Kawaide 2011]

Natural substrates and products:
- the bifunctional ent-kaurene synthase JsCPS/KS catalyzes the cyclization reaction of geranylgeranyl diphosphate to ent-copalyl diphosohate to produce ent-kaurene, but not 16alpha-hydroxy-ent-kaurane; Liochlaena subulata [Kawaide 2011]
- the bifunctional ent-kaurene synthase PpCPS/KS produces both entkaurene and 16alpha-hydroxy-ent-kaurane from geranylgeranyl diphosphate via ent-copalyl diphosphate; Physcomitrium patens [Kawaide 2011]
- (E,E,E)-geranylgeranyl diphosphate -> ent-copalyl diphosphate; Arabidopsis thaliana [Koeksal 2014]
- copalyl diphosphate -> ent-kaurene + diphosphate (bifunctional enzyme); Fusarium fujikuroi [Toyomasu 2000]
- geranylgeranyl diphosphate -> copalyl diphosphate (gibberellin biosynthesis); Fusarium fujikuroi, Pisum sativum [Toyomasu 2000, Ait-Ali 1997]
- geranylgeranyl diphosphate -> ent-copalyl diphosphate (OsCPS1 participates in biosynthesis of gibberelins); Oryza sativa [Otomo 2004]
- geranylgeranyl diphosphate -> ent-copalyl diphosphate (OsCPS1ent normally operates in biosynthesis of gibberellin); Oryza sativa [Prisic 2004]
- geranylgeranyl diphosphate -> ent-copalyl diphosphate (OsCPS2ent is involved in secondary metabolism producing defensive phytochemicals. OsCPS2ent mRNA is specifically induced in leaves prior to production of the corresponding phytoalexins. The transcriptional control of OsCPS2ent seems to be an important means of regulating defensive phytochemical biosynthesis); Oryza sativa [Prisic 2004]
- geranylgeranyl diphosphate -> ent-copalyl diphosphate (OsCyc2 is possibly involved in phytoalexin biosynthesis); Oryza sativa [Otomo 2004]
- geranylgeranyl diphosphate -> ent-copalyl diphosphate (transcript levels of the An2 gene encoding copalyl diphosphate synthase are strongly up-regulated by attack by Fusarium graminearum); Zea mays [Harris 2005]

Substrates and products:
- no activity with (S)-15-aza-14,15-dihydrogeranylgeranyl thiolodiphosphate; Arabidopsis thaliana [Koeksal 2014]
- copalyl diphosphate -> ent-16-alpha-hydroxy-kaurene + ent-kaurene + diphosphate (bifunctional copalyl diphosphate synthase/ent-kaurene synthase; product: 86% and 14%, resp.); Physcomitrium patens [Hayashi 2006]
- copalyl diphosphate -> ent-kaurene + diphosphate; Helianthus annuus, Marah macrocarpa, Lactuca sativa, Sphaceloma manihoticola, Sphaceloma manihoticola Lu949, Oryza sativa, Bradyrhizobium japonicum, Bradyrhizobium japonicum USDA 110, Picea sitchensis, Picea glauca, Physcomitrium patens [Shen-Miller 1985, Sawada 2008, Boemke 2008, Hayashi 2008, Morrone 2009, Hayashi 2010, Anterola 2009]
- copalyl diphosphate -> ent-kaurene + diphosphate (bifunctional enzyme); Phaeosphaeria sp. [Kawaide 1997, Kawaide 2000]
- geranylgeranyl diphosphate -> copalyl diphosphate; Phaeosphaeria sp., Fusarium fujikuroi, Marah macrocarpa, Cucurbita maxima, Pisum sativum, Physcomitrium patens [Kawaide 1997, Toyomasu 2000, Duncan 1981, Saito 1996, Kawaide 2000, Ait-Ali 1997, Hayashi 2006]
- geranylgeranyl diphosphate -> ent-copalyl diphosphate; Streptomyces sp., Streptomyces sp. KO-3988, Lactuca sativa, Sphaceloma manihoticola, Sphaceloma manihoticola Lu949, Oryza sativa, Bradyrhizobium japonicum, Bradyrhizobium japonicum USDA 110, Triticum aestivum [Ikeda 2007, Sawada 2008, Boemke 2008, Hayashi 2008, Morrone 2009, Toyomasu 2009]
- geranylgeranyl diphosphate -> ent-copalyl diphosphate (product: the bifunctional ent-kaurene synthase produces both entkaurene and 16alpha-hydroxy-ent-kaurane from geranylgeranyl diphosphate via ent-copalyl diphosphate); Physcomitrium patens, Liochlaena subulata [Kawaide 2011]
- geranylgeranyl diphosphate -> ent-kaurene + ?; Helianthus annuus, Marah macrocarpa, Triticum aestivum, Pisum sativum [Shen-Miller 1985, Aach 1995]
- geranylgeranyl diphosphate -> ent-kaurene + ? (product: gives ent-kaurene + an unidentified compound); Cucurbita maxima [Aach 1995]

Metals and ions:
- Co2+ (or Zn2+, Mg2+, required. Activation in decreasing order: Mg2+, Zn2+, Co2+); Streptomyces sp. [Ikeda 2007]
- Mg2+ (or Zn2+, Co2+, required. Activation in decreasing order: Mg2+, Zn2+, Co2+); Streptomyces sp. [Ikeda 2007]
- Mg2+ (required for optimal catalytic activity); Arabidopsis thaliana [Koeksal 2014]
- Mg2+ (the enzyme activity is highest at 0.1mM of Mg2+); Oryza sativa [Hayashi 2008]
- Zn2+ (or Mg2+, Co2+, required. Activation in decreasing order: Mg2+, Zn2+, Co2+); Streptomyces sp. [Ikeda 2007]

Activators (+):
- 2-mercaptoethanol (5 mM, required for full activity); Streptomyces sp. [Ikeda 2007]
- Tween-80 (0.1%, required for full activity); Streptomyces sp. [Ikeda 2007]

Inhibitors (-):
- inhibitory effects on partially purified enzyme of 14 quaternary ammonium iodides at 3 different concentrations are reported; Cucurbita maxima [Saito 1996]
- substrate inhibition; Cucurbita maxima [Kawaide 2000]
- 2'-isopropyl-4'-(trimethylammonium chloride)-5'-methylphenyl-piperidine-1-carboxylate (AMO-1618, a quaternary ammonium salt, leads to total enzyme inhibition at 0.001 mM); Phaeosphaeria sp. [Kawaide 1997]
- 5-isopropyl-N,N,N,2-tetramethyl-4-[(1-piperidinylcarbonyl)oxy]anilinium chloride (CPS1 activity exhibits approximately 70% inhibition by 0.1 mM Amo-1618, whereas the OsCPS2/OsCyc2 activity exhibits approximately 10% inhibition); Oryza sativa [Hayashi 2008]
- AMO-1618 (i.e. 2'-isopropyl-4'-(trimethylammoniumchloride)-5'-methylphenylpiperidine-1-carboxylate); Physcomitrium patens [Anterola 2009]
- Co2+ (35-60% relative activity in the presence of 0.1 mM Co2+ compared to Mg2+); Oryza sativa [Hayashi 2008]
- EDTA (inhibits activity in cell free extract containing the enzyme); Phaeosphaeria sp. [Kawaide 2000]
- Fe2+ (5-10% relative activity in the presence of 0.1 mM Fe+ compared to Mg2+); Oryza sativa [Hayashi 2008]
- geranylgeranyl diphosphate (CPS1 but not CPS2/Cyc2 is inhibited by 0.05-0.06 mM geranylgeranyl diphosphate, CPS1 shows significant substrate inhibition in the presence of more than 0.05 mM geranylgeranyl diphosphate); Oryza sativa [Hayashi 2008]
- geranylgeranyl diphosphate (inhibitory above 0.03 mM); Streptomyces sp. [Ikeda 2007]
- Mg2+ (weak inhibition of CPS2/Cyc2 at 5mM Mg2+); Oryza sativa [Hayashi 2008]
- Ni2+ (60-70% relative activity in the presence of 0.1 mM Ni2+ compared to Mg2+); Oryza sativa [Hayashi 2008]
- Zn2+ (CPS1 shows 30% enzymatic activity with 0.1 mM Zn2+ compared to Mg2+); Oryza sativa [Hayashi 2008]

KM:
- 0.00023 mM for copalyl diphosphate (at pH 8); Phaeosphaeria sp. [Kawaide 2000]
- 0.0008 mM for (E,E,E)-geranylgeranyl diphosphate (mutant enzyme N425H, at pH 7.8 and 22°C); Arabidopsis thaliana [Koeksal 2014]
- 0.0017 mM for (E,E,E)-geranylgeranyl diphosphate (mutant enzyme E211A, at pH 7.8 and 22°C); Arabidopsis thaliana [Koeksal 2014]
- 0.0018 mM for (E,E,E)-geranylgeranyl diphosphate (mutant enzyme N425A, at pH 7.8 and 22°C); Arabidopsis thaliana [Koeksal 2014]
- 0.002 mM for (E,E,E)-geranylgeranyl diphosphate (mutant enzyme R340A, at pH 7.8 and 22°C); Arabidopsis thaliana [Koeksal 2014]
- 0.0029 mM for (E,E,E)-geranylgeranyl diphosphate (mutant enzyme D503A, at pH 7.8 and 22°C); Arabidopsis thaliana [Koeksal 2014]
- 0.003 mM for (E,E,E)-geranylgeranyl diphosphate (mutant enzyme T421S, at pH 7.8 and 22°C); Arabidopsis thaliana [Koeksal 2014]
- 0.003 mM for (E,E,E)-geranylgeranyl diphosphate (wild type enzyme, at pH 7.8 and 22°C); Arabidopsis thaliana [Koeksal 2014]
- 0.006 mM for (E,E,E)-geranylgeranyl diphosphate (mutant enzyme T421A, at pH 7.8 and 22°C); Arabidopsis thaliana [Koeksal 2014]
- 0.00873 mM for geranylgeranyl diphosphate (at pH 8); Phaeosphaeria sp. [Kawaide 2000]
- 0.0137 mM for geranylgeranyl diphosphate (35°C, pH 5.5); Streptomyces sp. [Ikeda 2007]
- 0.0169 mM for geranylgeranyl diphosphate (at pH 8); Cucurbita maxima [Kawaide 2000]

kcat:
- 0.0011 s-1 for (E,E,E)-geranylgeranyl diphosphate (mutant enzyme R340A, at pH 7.8 and 22°C); Arabidopsis thaliana [Koeksal 2014]
- 0.00117 s-1 for copalyl diphosphate (at pH 8); Phaeosphaeria sp. [Kawaide 2000]
- 0.0019 s-1 for (E,E,E)-geranylgeranyl diphosphate (mutant enzyme E211A, at pH 7.8 and 22°C); Arabidopsis thaliana [Koeksal 2014]
- 0.006 s-1 for (E,E,E)-geranylgeranyl diphosphate (mutant enzyme T421A, at pH 7.8 and 22°C); Arabidopsis thaliana [Koeksal 2014]
- 0.012 s-1 for (E,E,E)-geranylgeranyl diphosphate (mutant enzyme N425H, at pH 7.8 and 22°C); Arabidopsis thaliana [Koeksal 2014]
- 0.0308 s-1 for geranylgeranyl diphosphate (at pH 8); Phaeosphaeria sp. [Kawaide 2000]
- 0.033 s-1 for geranylgeranyl diphosphate (35°C, pH 5.5); Streptomyces sp. [Ikeda 2007]
- 0.035 s-1 for geranylgeranyl diphosphate (at pH 8); Cucurbita maxima [Kawaide 2000]
- 0.071 s-1 for (E,E,E)-geranylgeranyl diphosphate (mutant enzyme N425A, at pH 7.8 and 22°C); Arabidopsis thaliana [Koeksal 2014]
- 0.13 s-1 for (E,E,E)-geranylgeranyl diphosphate (mutant enzyme D503A, at pH 7.8 and 22°C); Arabidopsis thaliana [Koeksal 2014]
- 0.3 s-1 for (E,E,E)-geranylgeranyl diphosphate (mutant enzyme T421S, at pH 7.8 and 22°C); Arabidopsis thaliana [Koeksal 2014]
- 0.9 s-1 for (E,E,E)-geranylgeranyl diphosphate (wild type enzyme, at pH 7.8 and 22°C); Arabidopsis thaliana [Koeksal 2014]

kcat/KM:
- 0.55 mM-1 s-1 for (E,E,E)-geranylgeranyl diphosphate (mutant enzyme R340A, at pH 7.8 and 22°C); Arabidopsis thaliana [Koeksal 2014]
- 1 mM-1 s-1 for (E,E,E)-geranylgeranyl diphosphate (mutant enzyme T421A, at pH 7.8 and 22°C); Arabidopsis thaliana [Koeksal 2014]
- 1.1 mM-1 s-1 for (E,E,E)-geranylgeranyl diphosphate (mutant enzyme E211A, at pH 7.8 and 22°C); Arabidopsis thaliana [Koeksal 2014]
- 100 mM-1 s-1 for (E,E,E)-geranylgeranyl diphosphate (mutant enzyme T421S, at pH 7.8 and 22°C); Arabidopsis thaliana [Koeksal 2014]
- 20 mM-1 s-1 for (E,E,E)-geranylgeranyl diphosphate (mutant enzyme N425H, at pH 7.8 and 22°C); Arabidopsis thaliana [Koeksal 2014]
- 300 mM-1 s-1 for (E,E,E)-geranylgeranyl diphosphate (wild type enzyme, at pH 7.8 and 22°C); Arabidopsis thaliana [Koeksal 2014]
- 40 mM-1 s-1 for (E,E,E)-geranylgeranyl diphosphate (mutant enzyme N425A, at pH 7.8 and 22°C); Arabidopsis thaliana [Koeksal 2014]
- 45 mM-1 s-1 for (E,E,E)-geranylgeranyl diphosphate (mutant enzyme D503A, at pH 7.8 and 22°C); Arabidopsis thaliana [Koeksal 2014]

Specific activity:
- specific activity per mg of protein for different plant organs; Helianthus annuus, Marah macrocarpa [Shen-Miller 1985]
- 0.00075 µmol/min/mg (at pH 8); Phaeosphaeria sp. [Kawaide 2000]

Function:
- evolution (TPS genes in both gymnosperms and angiosperms are likely derived from a duplication of an ancestral gene encoding a bifunctional kaurene synthase, TPS family size and comparison of physiological functions of TPS enzymes in different organisms, overview. The genomes of some model angiosperms and gymnosperms contain 40-152 TPS genes, not all of them functional and most of the functional ones having lost activity in either the CPS- or KS-type domains. TPS genes are generally divided into seven clades, with some plant lineages having a majority of their TPS genes in one or two clades, indicating lineage-specific expansion of specific types of genes. Evolutionary plasticity is evident in the TPS family, with closely related enzymes differing in their product profiles, subcellular localization, or the in planta substrates they use. Based on the reaction mechanism and products formed, plant TPSs can be classified into two groups: class I and class II, detailed overview); Arabidopsis thaliana, Picea abies, Abies grandis, Sorghum bicolor, Oryza sativa, Physcomitrium patens, Vitis vinifera, Picea glauca, Populus trichocarpa, Picea sitchensis, Selaginella moellendorffii, Picea engelmannii x Picea glauca [Chen 2011]
- malfunction (CPS/KS disruption mutant lines have defect in protonemal development. The differentiation of chloronemata to caulonemata is suppressed in the CPS/KS knockout mutants); Picea sitchensis, Picea glauca [Hayashi 2010]
- metabolism (in flowering plants, ent-kaurene is biosynthesized from geranylgeranyl diphosphate by two distinct cyclases, ent-copalyl diphosphate synthase and ent-kaurene synthase); Liochlaena subulata [Kawaide 2011]
- metabolism (in flowering plants, entkaurene is biosynthesized from geranylgeranyl diphosphate by two distinct cyclases, ent-copalyl diphosphate synthase and ent-kaurene synthase); Physcomitrium patens [Kawaide 2011]
- physiological function (ent-kaurene, a tetracyclic diterpene hydrocarbon, is the biosynthetic intermediate of the plant hormone gibberellin, and is synthesized from geranylgeranyl diphosphate via ent-copalyl diphosphate. The bifunctional ent-kaurene synthase CPS/KS produces both entkaurene and 16alpha-hydroxy-ent-kaurane from geranylgeranyl diphosphate via ent-copalyl diphosphate. Hydrophobicity and size of the side chain residue at the PpCPS/KS amino acid 710 is responsible for quenching the ent-kauranyl cation by the addition of a water molecule); Liochlaena subulata [Kawaide 2011]
- physiological function (isoforms CPS1 and CPS2 are responsible for the anti-pathogen effects while isoform CPS3 functions in gibberellin biosynthesis); Triticum aestivum [Toyomasu 2009]
- physiological function (the TPS gene encodes a copalyl synthase/kaurene synthase, CPS/KS, a bifunctional enzyme. Copalyl diphosphate synthase, CPS, and kaurene synthase, KS, convert geranylgeranyl diphosphate first to copalyl diphosphate, then to ent-kaurene, the precursor of all plant gibberellins); Arabidopsis thaliana, Picea abies, Abies grandis, Sorghum bicolor, Oryza sativa, Physcomitrium patens, Vitis vinifera, Picea glauca, Populus trichocarpa, Picea sitchensis, Selaginella moellendorffii, Picea engelmannii x Picea glauca [Chen 2011]
- physiological function (the bifunctional ent-kaurene synthase CPS/KS produces both entkaurene and 16alpha-hydroxy-ent-kaurane from geranylgeranyl diphosphate via ent-copalyl diphosphate. Hydrophobicity and size of the side chain residue at the PpCPS/KS amino acid 710 is responsible for quenching the ent-kauranyl cation by the addition of a water molecule); Physcomitrium patens [Kawaide 2011]

Localisation:
- chloroplast; Arabidopsis thaliana, Picea abies, Abies grandis, Sorghum bicolor, Oryza sativa, Physcomitrium patens, Vitis vinifera, Picea glauca, Populus trichocarpa, Picea sitchensis, Selaginella moellendorffii, Picea engelmannii x Picea glauca [Chen 2011]
- chloroplast stroma; Triticum aestivum, Pisum sativum [Aach 1995]
- plastid; Lactuca sativa [Sawada 2008]

Source tissue:
- bud; Picea sitchensis, Picea glauca [Hayashi 2010]
- cotyledon; Helianthus annuus, Marah macrocarpa [Shen-Miller 1985]
- endosperm; Marah macrocarpa, Cucurbita maxima [Duncan 1981, Aach 1995]
- gametophyte; Physcomitrium patens [Anterola 2009]
- hypocotyl; Helianthus annuus, Marah macrocarpa, Lactuca sativa [Shen-Miller 1985, Sawada 2008]
- leaf (OsCPS2ent mRNA is specifically induced in leaves prior to production of the corresponding phytoalexins); Oryza sativa [Prisic 2004]
- mycelium; Sphaceloma manihoticola [Boemke 2008]
- root; Helianthus annuus, Marah macrocarpa [Shen-Miller 1985]
- seed; Lactuca sativa [Sawada 2008]
- shoot; Picea sitchensis, Picea glauca [Hayashi 2010]

Variants:
- Jungermannia subulata JsCPS/KS peptide fragments are replaced by the corresponding Physcomitrella patens PpCPS/KS region. A PCR-amplified Jungermannia subulata JsCPS/KS DNA fragment corresponding to amino acids 574-746 is replaced by Physcomitrella patens PpCPS/KS amino acids 566-740. Four chimeric cyclases, Physcomitrella patens Pp566/Js574-746/Pp740, Pp566/Js574-721/Pp715, Pp627/Js635-721/Pp715, and Pp666/Js674-721/Pp715, have enzymic activity and produce only ent-kaurene from geranylgeranyl diphosphate, like Jungermannia subulata JsCPS/KS. The chimeric cyclase Pp566/Js574-634/Pp628 shows the same activity as wild-type PpCPS/KS, converting geranylgeranyl diphosphate to both ent-kaurene and 16alpha-hydroxy-ent-kaurane. Overview mutant chimeric constructs and enzymatic activity; Physcomitrium patens, Liochlaena subulata [Kawaide 2011]
- construction of chimeric proteins of Physcomitrella patens PpCPS/KS with Jungermannia subulata, the chimeric cyclases Pp131-566 /Js574-886 and Pp131-504 /Js512-886 and produce only ent-kaurene. Chimeric cyclases, Pp131-622 /Js630-886 and Pp131-714 /Js722-886, lose all enzymic activity; Physcomitrium patens, Liochlaena subulata [Kawaide 2011]
- sequence contains a DVDD motif responsible for copalyl diphosphate synthase activity and a DDYFD motif responsible for ent-kaurene synthase activity. Mutation of DVDD motif to AVAD leads to loss of function, mutation of DDYFD motif to AAYFD results in accumulation of ent-copalyl diphosphate; Physcomitrium patens [Hayashi 2006]
- A710C (no change in reaction product profile compared to wild-type); Physcomitrium patens [Kawaide 2011]
- A710C (site-directed mutagenesis, the mutant shows unaltered activity and reaction product profile compared to the wild-type Jungermannia subulata JsCPS/KS); Physcomitrium patens [Kawaide 2011]
- A710F (mutant converts geranylgeranyl diphosphate to ent-kaurene as the sole product); Physcomitrium patens [Kawaide 2011]
- A710F (site-directed mutagenesis, the mutant protein shows the same enzymic activity as wild-type Jungermannia subulata JsCPS/KS); Physcomitrium patens [Kawaide 2011]
- A710G (no change in reaction product profile compared to wild-type); Physcomitrium patens [Kawaide 2011]
- A710G (site-directed mutagenesis, the mutant shows unaltered activity and reaction product profile compared to the wild-type Jungermannia subulata JsCPS/KS); Physcomitrium patens [Kawaide 2011]
- A710L (the substitution changes the ratio of ent-kaurene and 16alpha-hydroxy-entkaurane produced. The production of ent-kaurene is increased to the same level as that of 16alpha-hydroxyent-kaurane); Physcomitrium patens [Kawaide 2011]
- A710M (mutant converts geranylgeranyl diphosphate to ent-kaurene as the sole product); Physcomitrium patens [Kawaide 2011]
- A710M (site-directed mutagenesis, the mutant protein shows the same enzymic activity as wild-type Jungermannia subulata JsCPS/KS); Physcomitrium patens [Kawaide 2011]
- A710N (no change in reaction product profile compared to wild-type); Physcomitrium patens [Kawaide 2011]
- A710N (site-directed mutagenesis, the mutant shows unaltered activity and reaction product profile compared to the wild-type Jungermannia subulata JsCPS/KS); Physcomitrium patens [Kawaide 2011]
- A710S (no change in reaction product profile compared to wild-type); Physcomitrium patens [Kawaide 2011]
- A710S (site-directed mutagenesis, the mutant shows unaltered activity and reaction product profile compared to the wild-type Jungermannia subulata JsCPS/KS); Physcomitrium patens [Kawaide 2011]
- C717A (site-directed mutagenesis, the mutant protein shows the same enzymic activity as wild-type Jungermannia subulata JsCPS/KS); Physcomitrium patens [Kawaide 2011]
- D320A (the mutation leads to complete enzyme activity); Phaeosphaeria sp. [Kawaide 2000]
- D503A (the mutant exhibits a 7fold reduction in kcat); Arabidopsis thaliana [Koeksal 2014]
- D656A (the mutation causes a small reduction in activity); Phaeosphaeria sp. [Kawaide 2000]
- E211A (the mutation results in a nearly 500fold reduction in kcat); Arabidopsis thaliana [Koeksal 2014]
- N425A (the mutant exhibits a 13fold reduction in kcat); Arabidopsis thaliana [Koeksal 2014]
- R340A (the mutant exhibits an 850fold reduction in kcat); Arabidopsis thaliana [Koeksal 2014]
- T421A (the mutant exhibits a 163fold reduction in kcat (KM is increased 2fold)); Arabidopsis thaliana [Koeksal 2014]
- T421S (the mutant exhibits a 3fold reduction in kcat); Arabidopsis thaliana [Koeksal 2014]

Subunits:
- x * 101000, calculated, x * 106000, SDs-PAGE of myc-fusion protein; Physcomitrium patens [Hayashi 2006]
- monomer (gel filtration); Oryza sativa [Hayashi 2008]

Molecular weight:
- 101000 Da (x * 101000, calculated, x * 106000, SDs-PAGE of myc-fusion protein); Physcomitrium patens [Hayashi 2006]
- 106000 Da (calculated from amino acid sequence); Phaeosphaeria sp. [Kawaide 1997, Kawaide 2000]
- 106000 Da (x * 101000, calculated, x * 106000, SDs-PAGE of myc-fusion protein); Physcomitrium patens [Hayashi 2006]
- 107000 Da (calculated from amino acid sequence); Fusarium fujikuroi [Toyomasu 2000]
- 75000 Da (sedimentation velocity); Marah macrocarpa [Duncan 1981]
- 80900 Da (CPS2/Cyc2, calculated from amino acid sequence); Oryza sativa [Hayashi 2008]
- 83000 Da (gel filtration); Marah macrocarpa [Duncan 1981]
- 84900 Da (CPS1, calculated from amino acid sequence); Oryza sativa [Hayashi 2008]
- 92000 Da (calculated from amino acid sequence); Pisum sativum [Ait-Ali 1997]

pH optimum:
- 5.5; Streptomyces sp. [Ikeda 2007]
- 7; Oryza sativa [Hayashi 2008]

pH range:
- 5-8 (more than 90% of maximum activity within this range); Streptomyces sp. [Ikeda 2007]
- 6-8; Oryza sativa [Hayashi 2008]

Temperature optimum:
- 30-40 °C; Oryza sativa [Hayashi 2008]
- 35 °C; Streptomyces sp. [Ikeda 2007]

Thermal stability:
- 30 °C (activity is fully retained after incubating at 30°C in 0.05 M Tris-HCl at pH 7.0 for 1 h); Oryza sativa [Hayashi 2008]
- 35 °C (pH 5.5, stable for at least 1 h); Streptomyces sp. [Ikeda 2007]

Organic solvents:
- 2-mercaptoethanol (5 mM 2-mercaptoethanol is required for full enzymatic activity); Oryza sativa [Hayashi 2008]
- Glycerol (20% (v/v) glycerol is required for full enzymatic activity); Oryza sativa [Hayashi 2008]
- Tween 80 (0.1% (v/v) Tween 80 is required for full enzymatic activity); Oryza sativa [Hayashi 2008]

References:
[Kawaide 1997] Kawaide, H.; Imai, R.; Sassa, T.; Kamiya, Y. ent-Kaurene synthetase from the fungus Phaeosphaeria sp. L487. cDNA isolation, characterization, and bacterial expression of a bifunctional diterpene cyclase in fungal gibberellin biosynthesis (1997), J. Biol. Chem., 272, 21706-21712.
[Toyomasu 2000] Toyomasu, T.; Kawaide, H.; Ishizaki, A.; Shinoda, S.; Otsuka, M.; Mitsuhashi, W.; Sassa, T. Cloning of a full-length cDNA encoding ent-kaurene synthase from Gibberella fujikuroi: functional analysis of a bifunctional diterpene cyclase (2000), Biosci. Biotechnol. Biochem., 64, 660-664.
[Duncan 1981] Duncan, J.D.; West, C.A. Properties of kaurene synthetase from Marah macrocarpus endosperm: evidence for the participation of separate but interacting enzymes (1981), Plant Physiol., 68, 1128-1134.
[Shen-Miller 1985] Shen-Miller, J.; West, C.A. Distribution and ent-kaurene synthetase in Helianthus annuus and Marah macrocarpus (1985), Phytochemistry, 24, 461-464.
[Aach 1995] Aach, H.; Boese, G.; Graebe, J.E. ent-Kaurene biosynthesis in a cell-free system from wheat (Triticum aestivum L.) seedlings and the localization of ent-kaurene synthetase in plastids of three species (1995), Planta, 197, 333-342.
[Saito 1996] Saito, T.; Yamane, H.; Sakurai, A.; Murofushi, N.; Takahashi, N.; Kamiya, Y. Inhibition of ent-kaurene synthase by quaternary ammonium growth retardants (1996), Biosci. Biotechnol. Biochem., 60, 1040-1042.
[Aach 1997] Aach, H.; Bode, H.; Robinson, D.G.; Graebe, J.E. ent-Kaurene synthase is located in proplastids of meristematic shoot tissues (1997), Planta, 202, 211-219.
[Kawaide 2000] Kawaide, H.; Sassa, T.; Kamiya, Y. Functional analysis of the two interacting cyclase domains in ent-kaurene synthase from the fungus Phaeosphaeria sp. L487 and a comparison with cyclases from higher plants (2000), J. Biol. Chem., 275, 2276-2280.
[Ait-Ali 1997] Ait-Ali, T.; Swain, S.M.; Reid, J.B.; Sun, T.; Kamiya, Y. The LS locus of pea encodes the gibberellin biosynthesis enzyme ent-kaurene synthase A (1997), Plant J., 11, 443-454.
[Otsuka 2004] Otsuka, M.; Kenmoku, H.; Ogawa, M.; Okada, K.; Mitsuhashi, W.; Sassa, T.; Kamiya, Y.; Toyomasu, T.; Yamaguchi, S. Emission of ent-kaurene, a diterpenoid hydrocarbon precursor for gibberellins, into the headspace from plants (2004), Plant Cell Physiol., 45, 1129-1138.
[Otomo 2004] Otomo, K.; Kenmoku, H.; Oikawa, H.; Konig, W.A.; Toshima, H.; Mitsuhashi, W.; Yamane, H.; Sassa, T.; Toyomasu, T. Biological functions of ent- and syn-copalyl diphosphate synthases in rice: key enzymes for the branch point of gibberellin and phytoalexin biosynthesis (2004), Plant J., 39, 886-893.
[Harris 2005] Harris, L.J.; Saparno, A.; Johnston, A.; Prisic, S.; Xu, M.; Allard, S.; Kathiresan, A.; Ouellet, T.; Peters, R.J. The maize An2 gene is induced by Fusarium attack and encodes an ent-copalyl diphosphate synthase (2005), Plant Mol. Biol., 59, 881-894.
[Prisic 2004] Prisic, S.; Xu, M.; Wilderman, P.R.; Peters, R.J. Rice contains two disparate ent-copalyl diphosphate synthases with distinct metabolic functions (2004), Plant Physiol., 136, 4228-4236.
[Hayashi 2006] Hayashi, K.; Kawaide, H.; Notomi, M.; Sakigi, Y.; Matsuo, A.; Nozaki, H. Identification and functional analysis of bifunctional ent-kaurene synthase from the moss Physcomitrella patens (2006), FEBS Lett., 580, 6175-6181.
[Ikeda 2007] Ikeda, C.; Hayashi, Y.; Itoh, N.; Seto, H.; Dairi, T. Functional analysis of eubacterial ent-copalyl diphosphate synthase and pimara-9(11),15-diene synthase with unique primary sequences (2007), J. Biochem., 141, 37-45.
[Sawada 2008] Sawada, Y.; Katsumata, T.; Kitamura, J.; Kawaide, H.; Nakajima, M.; Asami, T.; Nakaminami, K.; Kurahashi, T.; Mitsuhashi, W.; Inoue, Y.; Toyomasu, T. Germination of photoblastic lettuce seeds is regulated via the control of endogenous physiologically active gibberellin content, rather than of gibberellin responsiveness (2008), J. Exp. Bot., 59, 3383-3393.
[Boemke 2008] Boemke, C.; Rojas, M.C.; Gong, F.; Hedden, P.; Tudzynski, B. Isolation and characterization of the gibberellin biosynthetic gene cluster in Sphaceloma manihoticola (2008), Appl. Environ. Microbiol., 74, 5325-5339.
[Hayashi 2008] Hayashi, Y.; Toyomasu, T.; Hirose, Y.; Onodera, Y.; Mitsuhashi, W.; Yamane, H.; Sassa, T.; Dairi, T. Comparison of the enzymatic properties of ent-copalyl diphosphate-synthases in the biosynthesis of phytoalexins and gibberellins in rice (2008), Biosci. Biotechnol. Biochem., 72, 523-530.
[Morrone 2009] Morrone, D.; Chambers, J.; Lowry, L.; Kim, G.; Anterola, A.; Bender, K.; Peters, R.J. Gibberellin biosynthesis in bacteria: separate ent-copalyl diphosphate and ent-kaurene synthases in Bradyrhizobium japonicum (2009), FEBS Lett., 583, 475-480.
[Toyomasu 2009] Toyomasu, T.; Kagahara, T.; Hirose, Y.; Usui, M.; Abe, S.; Okada, K.; Koga, J.; Mitsuhashi, W.; Yamane, H. Cloning and characterization of cDNAs encoding ent-copalyl diphosphate synthases in wheat: Insight into the evolution of rice phytoalexin biosynthetic genes (2009), Biosci. Biotechnol. Biochem., 73, 772-775.
[Hayashi 2010] Hayashi, K.I.; Horie, K.; Hiwatashi, Y.; Kawaide, H.; Yamaguchi, S.; Hanada, A.; Nakashima, T.; Nakajima, M.; Mander, L.N.; Yamane, H.; Hasebe, M.; Nozaki, H. Endogenous diterpenes derived from ent-kaurene, a common gibberellin precursor, regulate protonema differentiation of the moss Physcomitrella patens (2010), Plant Physiol., 153, 1085-1097.
[Anterola 2009] Anterola, A.; Shanle, E.; Mansouri, K.; Schuette, S.; Renzaglia, K. Gibberellin precursor is involved in spore germination in the moss Physcomitrella patens (2009), Planta, 229, 1003-1007.
[Kawaide 2011] Kawaide, H.; Hayashi, K.; Kawanabe, R.; Sakigi, Y.; Matsuo, A.; Natsume, M.; Nozaki, H. Identification of the single amino acid involved in quenching the ent-kauranyl cation by a water molecule in ent-kaurene synthase of Physcomitrella patens (2011), FEBS J., 278, 123-133.
[Chen 2011] Chen, F.; Tholl, D.; Bohlmann, J.; Pichersky, E. The family of terpene synthases in plants: A mid-size family of genes for specialized metabolism that is highly diversified throughout the kingdom (2011), Plant J., 66, 212-229.
[Koeksal 2014] Koeksal, M.; Potter, K.; Peters, R.J.; Christianson, D.W. 1.55 A-resolution structure of ent-copalyl diphosphate synthase and exploration of general acid function by site-directed mutagenesis (2014), Biochim. Biophys. Acta, 1840, 184-190.